MNXR162524: 3 hydroxyacyl Coa dehydratase 3R 3 hydroxyphenylpentanoyl CoA

Reaction: 3 Hydroxyphenylpentanoyl CoA = Phenyl pent 2 enoyl CoA + H2O
Not balanced or not checked.
Compounds:
- 3 Hydroxyphenylpentanoyl CoA (MNXM1092464; biggM:R_3hpptcoa)
- Phenyl pent 2 enoyl CoA (MNXM1094025; biggM:ppt2coa)
- H2O (WATER; mnx:WATER), H2O, charge 0, SMILES [H]O[H]

The same reaction in each source database:
- BiGG RECOAH16 (3 hydroxyacyl Coa dehydratase 3R 3 hydroxyphenylpentanoyl CoA): H2O H2O + Phenyl pent 2 enoyl CoA = 3 Hydroxyphenylpentanoyl CoA
